MNXR192416: 4,5-dihydroxy-2,3-pentanedione cyclization (spontaneous)

Reaction: (S)-4,5-dihydroxypentane-2,3-dione (MNXM1108056) = (2R,4S)-2-methyl-2,4-dihydroxydihydrofuran-3-one (MNXM9407)
Mass and charge balanced.
Compounds:
- (S)-4,5-dihydroxypentane-2,3-dione (MNXM1108056; chebi:29484), C5H8O4, charge 0, SMILES CC(=O)C(=O)[C@@H](O)CO
- (2R,4S)-2-methyl-2,4-dihydroxydihydrofuran-3-one (MNXM9407; chebi:71316), C5H8O4, charge 0, SMILES C[C@@]1(O)OC[C@H](O)C1=O

The same reaction in each source database:
- BiGG DHPTDCs2 (4,5-dihydroxy-2,3-pentanedione cyclization (spontaneous)): (2R,4S)-2-methyl-2,4-dihydroxydihydrofuran-3-one = 4,5-dihydroxy-2,3-pentanedione
- MetaCyc RXN-10015: autoinducer 2 => (2R,4S)-2-methyl-2,4-dihydroxydihydrofuran-3-one
- Rhea 35155: (S)-4,5-dihydroxypentane-2,3-dione = (2R,4S)-2-methyl-2,4-dihydroxydihydrofuran-3-one
- ModelSEED rxn20806 (RXN-10015.c): 4-5-dihydroxy-2-3-pentanedione = (2R,4S)-2-methyl-2,4-dihydroxydihydrofuran-3-one
